Pathway: coenzyme A biosynthesis
Organism: Syntrophotalea carbinolica (strain DSM 2380 / NBRC 103641 / GraBd1) (Pelobacter carbinolicus)

Class: Cofactor biosynthesis

Sub-pathway: CoA from (R)-pantothenate
Step 1 of 5: Type III pantothenate kinase, gene coaX (Pcar_1970), UniProt Q3A346, EC 2.7.1.33
  (R)-pantothenate + ATP = (R)-4'-phosphopantothenate + ADP + H(+) [RHEA:16373]
  Cofactors: NH4(+), K(+)
  Location: Cytoplasm
  Function: Catalyzes the phosphorylation of pantothenate (Pan), the first step in CoA biosynthesis.
  Evidence for the pathway: by sequence model
Step 4 of 5: Phosphopantetheine adenylyltransferase, gene coaD (Pcar_1640), UniProt Q3A423, EC 2.7.7.3
  (R)-4'-phosphopantetheine + ATP + H(+) = 3'-dephospho-CoA + diphosphate [RHEA:19801]
  Cofactors: Mg(2+)
  Location: Cytoplasm
  Function: Reversibly transfers an adenylyl group from ATP to 4'-phosphopantetheine, yielding dephospho-CoA (dPCoA) and pyrophosphate.
  Evidence for the pathway: by sequence model
Step 5 of 5: Dephospho-CoA kinase, gene coaE (Pcar_0757), UniProt Q3A6J1, EC 2.7.1.24
  3'-dephospho-CoA + ATP = ADP + CoA + H(+) [RHEA:18245]
  Location: Cytoplasm
  Evidence for the pathway: by sequence model
